Pathway: peptidoglycan biosynthesis
Organism: Halomonas elongata (strain ATCC 33173 / DSM 2581 / NBRC 15536 / NCIMB 2198 / 1H9)

Class: Cell wall biogenesis

Member: Probable peptidoglycan glycosyltransferase FtsW, gene ftsW (HELO_1961), UniProt E1V9L1, EC 2.4.99.28
  [GlcNAc-(1->4)-Mur2Ac(oyl-L-Ala-gamma-D-Glu-L-Lys-D-Ala-D-Ala)](n)-di-trans,octa-cis-undecaprenyl diphosphate + beta-D-GlcNAc-(1->4)-Mur2Ac(oyl-L-Ala-gamma-D-Glu-L-Lys-D-Ala-D-Ala)-di-trans,octa-cis-undecaprenyl diphosphate = [GlcNAc-(1->4)-Mur2Ac(oyl-L-Ala-gamma-D-Glu-L-Lys-D-Ala-D-Ala)](n+1)-di-trans,octa-cis-undecaprenyl diphosphate + di-trans,octa-cis-undecaprenyl diphosphate + H(+) [RHEA:23708]
  Location: Cell inner membrane; Multi-pass membrane protein
  Function: Peptidoglycan polymerase that is essential for cell division.
  Evidence for the pathway: by sequence model
